Organism: Homo sapiens
Source: GPCRdb, subfamily

Members (7):
OR14A16, OR14A2, OR14C36, OR14I1, OR14J1, OR14K1, OR14L1

Category: Odorant family 14